sulfoquinovosyl diacylglycerides and sulfoquinovosyl glycerol degradation

Organisms with evidence: Escherichia coli str. K-12 substr. MG1655
Source: MetaCyc

Identifier: PWY-8351
Pathway class: Fatty Acid and Lipid Degradation
Linked pathways: 6-sulfo-α-D-quinovose -> Sulfoquinovose Degradation
Expected taxonomic range: Bacteria

Steps:
1. an 6-sulfo-α-D-quinovosyl diacylglycerol + H2O => 6-sulfo-α-D-quinovose + a 1,2-diglyceride (EC 3.2.1.199; RXN-17700)
   enzyme: sulfoquinovosidase [Escherichia coli], encoded by yihQ (b3878); located in cytosol
2. 1-(6-sulfo-α-D-quinovosyl)glycerol + H2O => 6-sulfo-α-D-quinovose + glycerol (EC 3.2.1.199; RXN-17701)
   enzyme: sulfoquinovosidase [Escherichia coli], encoded by yihQ (b3878); located in cytosol

Genes (1): yihQ
